Curated chemical-gene interactions, Comparative Toxicogenomics Database (part 6 of 18)
Organism: Homo sapiens

- ATP2B2, ATP2B3, ATP2B4, ATP2C2, ATP4A, ATP6V0A4, ATP6V1A, ATP6V1H, ATP7B, ATP8A2, ATP8B5P, ATRX, ATXN1, ATXN7L1, AVL9, AXDND1, AZIN1, B3GALT5, B4GALNT3, BACE2, BAHCC1, BAIAP2, BBOX1-AS1, BBX, BCAR1, BCAR3, BCAS3, BCAS4, BCAT1, BCKDHB, BCL11B, BCL9, BCOR, BCYRN1, BDKRB2, BEGAIN, BEND2, BEND5, BEST1, BEST3, BFSP1, BGN, BICD2, BICRAL, BIN1, BIN3, BIRC6, BMP2K, BMPR1B, BMPR2, BNIP5, BPIFB3, BRI3, BRINP1, BRSK2, BST1, BSX, PRMT2IP, C16orf96, C1orf167, ARMH1, C22orf42, C2CD2, C2orf92, FAM194C, C3P1, C9, CAB39, CABLES1, CABP2, CABP7, CACNA1A, CACNA1C, CACNA1D, CACNA1F, CACNA2D2, CACNA2D3, CACNA2D4, CACNB2, CACNB4, CACNG6, CACNG8, CADM4, CAMK1D, CAMK2A, CAMK2B, CAMTA1, CAP1, CAPN5, CAPZB, CARD11, CARF, CARMIL1, CARS2, CASC8, CASK, CASKIN1, CASKIN2, CASP8AP2, CASS4, CASZ1, CATSPERB, CAVIN1, CBFA2T3, CBX1, CBY3, CC2D1A, CCDC110, CCDC144A, CCDC146, CCDC148, CCDC154, CCDC162P, CCDC17, CCDC178, CCDC18, CCDC180, CCDC197, CCDC27, CCDC33, CCDC57, CCDC63, CCDC85C, CCDC86, CCDC88A, CCDC88C, CCSER1, CD226, CD300A, CD300C, CD300H, CD6, CD81, CD81-AS1, CD8B, CD8B2, CDC123, CDC14B, CDC42BPB, CDC45, CDCP1, CDH13, CDH23, CDH4, CDH8, CDK14, CDK15, CDK17, CDK3, CDK5RAP2 (PMID 30157460)
- CDK8, CDKAL1, CDYL2, CEACAM16, CECR2, CELA2B, CELF2, CELF2-DT, CELF3, CELF4, CELSR1, CELSR3, CENPP, CENPX, CEP104, CEP170B, CEP78, CEP85L, CERK, CFAP221, CFAP299, CFAP57, CFAP61, CFAP70, CFAP74, CHCHD6, CHD2, CHD3, CHD5, CHD8, CHD9, CHMP1A, CHMP3, CHN2, CHP1, CHRDL2, CHRM3, CHRNA6, CHST11, CHST15, CHST6, CHST8, CIB1, CIB4, CIMIP2C, CIROZ, CKMT2-AS1, CLEC16A, CLMN, CLN6, CLPTM1, CLU, CLVS1, CMBL, CMIP, CNBD2, CNGA4, CNGB1, CNIH3, CNPY1, CNTN1, CNTN5, CNTN6, CNTNAP1, CNTNAP2, COBL, COG7, COL13A1, COL17A1, COL18A1-AS2, COL19A1, COL20A1, COL23A1, COL26A1, COL4A2, COL4A3, COL4A5, COL4A6, COL5A1, COL5A2, COL6A2, COL8A2, COLEC12, COLQ, COMT, COPG1, COQ7, CORIN, CORO7, CORT, COX10, CPA1, CPAMD8, CPAP, CPB2, CPLX1, CPN2, CPNE5, CPQ, CPSF3, CPVL, CPZ, CRACDL, CRB1, CRB2, CREBBP, CREBRF, CRHR1, CRKL, CROCC2, CRTAP, CRTC1, CRTC3, CRYL1, CRYZL2P-SEC16B, CSF1R, CSMD1, CSMD2, CSMD3, CTBP2, CTCFL, CTIF, CTNNA3, CTNS, CTPS2, CTSD, CTSV, CTTNBP2NL, CUBN, CUEDC1, CUX2, CYB5R3, CYBC1, CYP46A1, CYTH4, D2HGDH, DAB1, DAB2IP, DACH1, DAOA-AS1, DAPK2, DBT, DCAF15, DCDC2, DCDC2C, DCHS2, DCLK1, DCTN4, DCUN1D3, DDX39A (PMID 30157460)
- DDX41, DELEC1, DENND1A, DEPDC5, DFFA, DGKZ, DHPS, DHX34, DHX8, DIAPH2, DICER1-AS1, DIDO1, DIPK1B, DIPK1C, DIPK2B, DIRAS1, DIRC3, DIS3L2, DISC1, DLG2, DLGAP2, DLGAP3, DMBT1, DMD, DNAAF2, DNAAF5, DNAH1, DNAH12, DNAH14, DNAH2, DNAH3, DNAH5, DNAH6, DNAI2, DNAJA1, DNAJA4, DNAJB13, DNAJC27-AS1, DNAJC5, DNAJC7, DNASE1L1, DNM1L, DNM3, DNMBP, DNMT3A, DOC2A, DOC2B, DOCK1, DOCK8, DOK5, DPEP1, DPF1, DPF3, DPH6, DPM1, DPP3, DPP8, DPP9, DPYS, DPYSL2, DPYSL3, DPYSL4, DRAXIN, DRC10, DRC3, DRC9, DSCAML1, DSCC1, DSCR10, DTD1, DTNA, DTNB, DUSP5, DUXAP10, DYNC2I2, DYNLT2B, DYSF, DYTN, DZANK1, DZIP1L, EBF3, ECE1, EDEM1, EDEM2, EDIL3, EEF1A2, EEF1AKMT2, EEF1D, EEF2K, EFCAB10, EFCAB6, EFHD1, EFR3B, EGFEM1P, EGFL7, EGFLAM, EGLN3, EGOT, EHD3, EIF2AK1, EIF3H, EIF4G3, EIPR1, ELAC2, ELAVL1, ELF4, ELFN1, ELFN2, ELMO1, ELN, ELOVL2-AS1, ELP4, EMC3, EMC3-AS1, EMID1, EMILIN1, ENDOD1, ENG, ENOPH1, ENOSF1, ENOX1, ENPEP, ENPP1, ENPP2, EP400P1, EPB41L4A, EPCAM-DT, EPG5, EPHA4, EPHB2, EPN2, EPS15L1, EPS8L2, EPS8L3, ERC1, ERC2, ERCC5, ERCC6, ERGIC1, ERICH1, ERN2, ERP27, ERV3-1, ERV3-1-ZNF117, ESPNP, ESR1, ESRG, ESRRG, ESYT1, ETS1 (PMID 30157460)
- EVC, EVC2, EVI5L, EVL, EWSR1, EXOC3L2, EYS, EZH2, F10, F3, F8, FABP6, FAF1, FAF2, FAIM2, FAM107B, FAM120A, FAM13A, FAM153CP, FAM161B, FAM168A, FAM169BP, FAM171A1, FAM178B, FAM193A, FAM222A-AS1, FAM227A, FAM3D, FAM47E, FAM76A, SACK1B, SACK1F, FAM86DP, FANCA, FANCC, FANCD2, FARS2, FASTKD2, FAT2, FBF1, FBLN1, FBLN2, FBN3, FBP1, FBXL18, FBXL20, FBXL7, FBXO17, FBXW8, FER1L6-AS1, FERMT1, FGD3, FGD5, FGF1, FGF14, FGF18, FGF2, FHAD1, FHIT, FHOD3, FILNC1, FIRRE, FKBP1A, FLI1, FLT1, FLT3, FLT4, FLVCR2, FMN1, FMN2, FMNL2, FNDC1, FNDC3B, FNDC5, FOLH1B, FOSB, FOSL2, FOXN3, FOXO6, FOXP1, FRAS1, FREM1, FRMD4A, FRMD4B, FSTL4, FTO, FTSJ1, FTX, GABRA3, GAGE12F, GAL3ST2, GALNT11, GALNT18, GALNT2, GALNT8, GALNT9, GALNTL5, GALNTL6, GAPVD1, GAREM2, GAS2L2, GAS6, GAS7, GATA2, GATA5, GBF1, GBGT1, GCNT7, GDPD1, GDPD5, GEMIN2, GFI1B, GFRA1, GFRA2, GHRH, GK, GLDN, GLG1, GLI2, GLIS1, GLMN, GLYATL1, GLYCTK, GMDS, GMDS-DT, GMEB2, GMPS, GNA14, GNA14-AS1, GNAI1, GNAI3, GNB1L, GNG2, GNG4, GNG7, GNPDA2, GNPTG, GOLGA7B-DT, GOLGA8DP, GOT2, GPBP1, GPC5, GPC6, GPKOW, GPM6A, GPM6B, GPR137B, GPR137C, GPR19, GPR35 (PMID 30157460)
- GPT2, GRAMD1B, GRAP2, GRB2, GRIA4, GRID1, GRIK1, GRIK4, GRIK5, GRIN1, GRIN2B, GRK5, GRM4, GRM7, GRPR, GRSF1, GSDMA, GSDMD, GSE1, GSG1, GSG1L, GSK3B, GYPC, H6PD, HAUS7, HAUS8, HCN4, HDAC4, HDAC7, HDAC9, HECTD2-AS1, HECW1, HECW2, HERC1, HHAT, HHIP, HHIPL1, HIVEP3, HLCS, HLF, HMCN1, HMCN2, HMX1, HNRNPA2B1, HOMER2, HOOK2, HOXC4, HPCAL1, HPCAL4, HPN-AS1, HPS1, HPSE2, HS3ST3B1, HS3ST6, HS6ST3, HSD17B13, HSD17B14, HSF1, HSH2D, HSPA12A, HSPG2, IARS1, IFFO2, IFI27L2, IFT140, IFT80, IGDCC4, IGF2-AS, IGF2R, IGSF9, IKZF1, IL12RB1, IL17D, IL17RD, IL23R, IL4R, IL6ST, IMMP2L, INF2, INPP5A, INPP5D, INPPL1, INSR, INTS1, INTS12, INTS9, IPCEF1, IPPK, IQCE, IQCH, IQCH-AS1, IQCJ, IQCK, IQGAP2, IQSEC1, IRAG1-AS1, IRAK2, ISM1, ISM2, ITFG1, ITGA6, ITGA9, ITGAD, ITGB2, ITGBL1, ITPK1, ITPR1, ITPR2, ITPR3, ITSN1, ITSN2, JADE2, JAKMIP2-AS1, JAKMIP3, JARID2, JMJD1C, JMJD7-PLA2G4B, JPH3, KALRN, KANK1, KAT6B, KAZN, KBTBD12, KCNAB1, KCNAB2, KCNG1, KCNH2, KCNH6, KCNIP2, KCNIP3, KCNIP4, KCNJ12, KCNJ6, KCNK2, KCNMA1, KCNN3, KCNQ1, KCNQ2, KCNQ4, KCNQ5, KCNT1, KCTD15, KDM2B, KDM4A, KDM4C, KDM6A, KHDC1, KIAA0319, KIAA0586, KIAA0825 (PMID 30157460)
- KIAA1217, KIAA1671, KIAA2012, KIF13A, KIF17, KIF19, KIF1A, KIF21B, KIF25, KIF26B, KIF26B-AS1, KIF3C, KIF4A, KIF6, KIFC3, KIRREL1, KIRREL3, KLB, KLC1, KLF13, KLF7, KLHL29, KLK4, KLRD1, KMT2C, KMT5A, KNDC1, KNTC1, KSR2, KTN1, L1CAM, L3MBTL2, LAIR2, LAMA2, LAMA5, LAMC3, LANCL1-AS1, LARGE1, LARP4B, LARS2, LASP1, LATS2, LCA5L, LCORL, LDB3, LDLRAD4, LEF1, LENG8, LEP, LFNG, LGI2, LGR5, LHFPL2, LHFPL4, LHPP, LHX1-DT, LHX6, LHX9, LIG1, LIMA1, LIN28B, LIN54, LINC00051, LINC00160, LINC00229, LINC00348, LINC00466, LINC00470, LINC00578, LINC00624, LINC00681, LINC00693, LINC00703, LINC00824, LINC00836, LINC00840, LINC00865, LINC00955, LINC00971, LINC01056, LINC01081, LINC01090, LINC01104, LINC01107, LINC01115, LINC01119, LINC01121, LINC01122, LINC01141, LINC01166, LINC01169, LINC01173, LINC01182, LINC01187, LINC01189, LINC01194, LINC01237, LINC01285, LINC01317, LINC01340, LINC01361, LINC01505, LINC01508, LINC01509, LINC01512, LINC01514, LINC01520, LINC01563, LINC01597, LINC01599, LINC01606, LINC01615, LINC01725, LINC01749, LINC01781, LINC01798, LINC01975, LINC02006, LINC02009, LINC02022, LINC02026, LINC02044, LINC02091, LINC02133, LINC02169, LINC02210-CRHR1, LINC02226, LINC02227, LINC02241, LINC02267, LINC02325, LINC02351, LINC02402, LINC02478, LINC02506, LINC02520, LINC02542, LINC02611, LINC02652, LINC02691, LINC02692, LINC02901, LINGO1, LINGO2, LMBRD1, LMF1, LMNB1-DT, LMO1, LMOD1, LMX1A (PMID 30157460)
- LMX1B, LNCBRM, LOXL2, LPAR3, LRBA, LRIG1, LRMDA, LRP4, LRP6, LRRC41, LRRC42, LRRC4B, LRRC52-AS1, LRRC71, LRRC8C, LRRC8E, LRRFIP1, LRRK2, LRRN3, LRSAM1, LSAMP, LSG1, LSM12, LSM14A, LSM4, LSMEM1, LSP1, LSS, LY6G6E, LY86, LY96, MACROD1, MACROD2, MAD1L1, MAGEC3, MAILR, MALRD1, MAML3, MAMLD1, MAN1C1, MANBA, MAOA, MAP2K1, MAP2K2, MAP2K5, MAP3K14, MAP3K15, MAP4K1, MAP4K3, MAP6D1, MAP7D1, MAP7D2, MAPK8IP3, MAPKAP1, MAPT-AS1, MARCHF1, MARF1, MARK4, MAST2, MATN3, MB, MCC, MCF2L, MCF2L2, MCHR2-AS1, MCM2, MCOLN2, MCTP1, MDFI, MDGA1, MECOM, MECP2, MED1, MED13, MED14, MED15, MED27, MED9, MEF2C-AS1, MEF2D, MEGF11, MEGF6, MEIS3, MELK, MFGE8, MFN2, MFNG, MGAM2, MGAT3, MGST2, MIATNB, MICAL2, MICAL3, MICU1, MID2, MIER2, MIGA1, MINDY4, MIR1-1HG, MIR1268A, MIR34AHG, MIR3667HG, MIR3976HG, MIR4432HG, MIR548H3, MIR646HG, MIR99AHG, MKLN1, MKNK1, MKRN2, MKX, MLLT3, MLST8, MMP11, MMP15, MMP21, MMS22L, MN1, MOB2, MOG, MPPED1, MPPED2, MPRIP, MREG, MROH1, MROH5, MRPS35, MRTFA, MRTFB, MS4A15, MS4A18, MS4A4E, MSC-AS1, MSH4, MSI2, MSRA, MT1X, MTA3, MTCL2, MTHFD1L, MTMR12, MTPAP, MUC2, MUC21, MUC5B, MUC6, MVB12B, MX2, MYBPHL, MYH16 (PMID 30157460)
- MYHAS, MYL5, MYLK3, MYO10, MYO16, MYO19, MYO1E, MYO3B, MYO5B, MYO7A, MYO9B, MYOCD, MYOM2, MYOM3, MYRFL, MYRIP, MYT1, NAALADL2, NACC1, NADSYN1, NANP, NARF, NAV2, NAV3, NBDY, NBEA, NBEAL2, NBPF19, NCALD, NCAM1, NCBP1, NCF1, NCKAP1, NCKAP5, NCOA1, NCOA2, NCOR2, NCS1, NDUFC2, NDUFS1, NDUFV1, NDUFV2, NEDD9, NEGR1, NELFA, NETO1, NFAM1, NFATC1, NFATC2, NFIA, NFKB2, NFKBIB, NFRKB, NHERF1, NHSL1, NHSL2, NID2, NIM1K, NINJ2, NINL, NKAIN2, NKAIN3, NLGN1, NLRC4, NLRC5, NLRP1, NLRP5, NLRP8, NMNAT2, NMNAT3, NOL4L, NOTCH4, NPAS1, NPAS3, NPFFR2, NPHP4, NR1I2, NR2C1, NR2F6, NR3C2, NR4A1, NR5A2, NRBP2, NRG1, NRG2, NRP2, NRXN2, NRXN3, NSD3, NSG1, NSMCE1, NSUN3, NTAN1, NTF3, NTHL1, NTN5, NTNG2, NTRK1, NTSR1, NUFIP1, NUFIP2, NUGGC, NUP153, NUP210L, NUP88, NUTM2A-AS1, NXN, NXNL2, NYAP2, OBSCN, OLFM2, OLFM3, OLFM4, OPCML, OPRD1, OPRL1, OPTN, OSBPL10, OSBPL11, OSBPL1A, OSCAR, OSGIN1, OSTM1-AS1, OTOF, OTUB2, OTUD7A, OVOL1, OXR1, OXTR, P2RX4, P2RY6, P3H1, P3H3, P3H4, PACRG, PACS2, PACSIN1, PADI1, PADI2, PADI6, PAFAH1B1, PAK4, PALB2, PALM, PALM2AKAP2, PANTR1, PAPLN, PARD6G, PARM1, PARN (PMID 30157460)
- PARP14, PARVG, PASD1, PAWR, PAX2, PAX5, PAX7, PC, PCDH7, PCDH9, PCGF3, PCMT1, PCNX1, PCNX2, PCNX3, PCOLCE2, PCSK5, PCSK6, PCSK7, PCSK9, PCYOX1, PCYOX1L, PDCD6, PDCD7, PDE1C, PDE2A, PDE4DIPP1, PDE7A, PDE7B, PDE9A, PDGFRB, PDIA6, PDLIM4, PDXDC1, PDZD2, PDZD8, PEAR1, PEBP4, PFKFB3, PGAM5, PGAP1, PGCKA1, PGM5, PHACTR1, PHC1, PHEX, PHF12, PHKB, PHOSPHO2-KLHL23, PIAS1, PID1, PIEZO2, PIH1D2, PIK3C2A, PIK3C3, PIK3CD, PIK3CD-AS2, PIK3R5, PIK3R6, PINX1, PIP5K1B, PITPNC1, PITPNM3, PITX1-AS1, PIWIL3, PKD1L1, PKD1L2, PKD2L1, PKN3, PKNOX2, PKP1, PLA1A, PLAG1, PLCB4, PLCD4, PLCG2, PLD5, PLEKHA2, PLEKHA8P1, PLEKHB2, PLEKHG1, PLEKHG4B, PLEKHG5, PLEKHM1P1, PLIN4, PLPPR3, PLUT, PLXNA2, PLXNB3, PLXNC1, PLXND1, PM20D1, PNKP, PNMA8A, PNPLA7, PODXL, POLA1, POLG2, POLN, POLQ, POLR3E, POM121L1P, POMT2, POU2F1, POU6F2, PPARA, PPFIA1, PPFIA3, PPFIBP1, PPFIBP2, PPL, PPM1E, PPM1H, PPP1R13L, PPP1R16B, PPP1R37, PPP1R9B, PPP2R2B, PPP2R2C, PPP2R5A, PPP2R5C, PPP2R5E, PPP5C, PPP5D1P, PPP6C, PRDM10, PRDM12, PRDM14, PRDM16, PREX1, PRG3, PRKAA1, PRKACA, PRKAG2, PRKCA, PRKCE, PRKDC, PRKN, PRMT8, PRODH, PRODH2, PROM1, PRORP, PROSER3, PRR5, PRRC2C, PRRX1, PRRX2, PRSS22, PRSS23 (PMID 30157460)
- PRSS27, PRSS36, PRSS57, PRUNE2, PSCA, PSD, PSLNR, PSMB7, PTCH1, PTGS1, PTK2, PTP4A2, PTPN1, PTPN11, PTPN12, PTPN14, PTPN23, PTPN6, PTPRD, PTPRE, PTPRF, PTPRG, PTPRM, PTPRN2, PTPRS, PTPRU, PVALEF, NECTIN1, PVT1, PWWP3B, PXDN, PXDNL, PYDC2-AS1, R3HDM4, RAB10, RAB11FIP4, RAB20, RAB36, RAB3D, RAB40B, RAB40C, RAB8A, RABEP1, RABGAP1L, RAD51, RAD51B, RADIL, RAI14, RAI2, RALGAPA2, RALGDS, RALGPS1, RANBP17, RANBP3, RAP1GAP2, RAPGEF1, RAPGEF5, RARB, RARRES1, RASA3, RASAL1, RASAL2, RASEF, RASGEF1A, RASGEF1C, RASGRF1, RASL12, RASSF5, RB1, RBFOX3, RBM10, RBM15-AS1, RBM26, RBM34, RBM4, RBM46, RBMS3, RBPMS2, RCAN1, RD3, RDH13, REEP1, RENBP, RET, RETN, RFX1, RFX2, RFX4, RGL1, RGMA, RGPD1, RGS12, RGS17, RGS20, RGS5, RGS6, RGS7, RHBDL2, RHBDL3, RHEB, RHOBTB3, RHOG, RHOXF1-AS1, RIF1, RIGI, RIIAD1, RILPL1, RIMBP2, RIMS1, RIMS2, RIMS3, RIN2, RIN3, RNF10, RNF11, RNF123, RNF175, RNF19A, RNF212B, RNF213, RNF216-IT1, RNF43, RNFT2, RNGTT, RNU5F-1, ROBO2, ROCK2, ROR2, RORA, RORB, ROS1, RPA1, RPA3, RPGRIP1L, RPL32P3, RPN2, RPS24, RPS6KA2, RPS6KA3, RPTOR, RRP7A, RSPO4, RTEL1, RTF1, RTN4R, RUNX1, RXRA, RYK, RYR1, RYR2 (PMID 30157460)
- S100A13, SAMD12, SAMD12-AS1, SAMM50, SAP130, SAP30BP, SARDH, SASH1, SBF2, SBNO2, SCARA3, SCARA5, SCARF1, SCAT1, SCG5, SCML2, SCN1B, SCUBE1, SDK1, SDK2, SEC24B, SEL1L2, SEMA3E, SEMA3F, SEMA4D, SEMA5A, SEMA5B, SEMA6C, SENP5, SEPSECS-DT, SEPTIN6, SEPTIN9, SERINC5, SERPINE1, SERPINF2, SETD2, SF3B1, SFRP5, SFSWAP, SGCA, SGCD, SGCZ, SGF29, SGSM3, SH3BGR, SH3BP1, SH3BP4, SH3KBP1, SH3PXD2A, SH3RF3, SH3TC1, SHANK1, SHANK2, SHC3, SHISA9, SHISAL1, SHISAL2A, SHQ1, SHROOM2, SHROOM3, SIGLEC10, SIGLEC15, SIK3, SIL1, SIM2, SIPA1L1, SIPA1L3, SKAP2, SLA, SLC14A1, SLC14A2, SLC16A7, SLC17A5, SLC17A7, SLC18A2, SLC1A1, SLC1A7, SLC22A13, SLC22A23, SLC23A1, SLC23A2, SLC24A2, SLC25A35, SLC25A43, SLC25A46, SLC25A48, SLC27A2, SLC2A12, SLC2A14, SLC2A3, SLC35F3, SLC36A2, SLC37A2, SLC38A3, SLC39A11, SLC41A3, SLC44A3-AS1, SLC5A10, SLC5A4, SLC66A1LP, SLC66A2, SLC68A1, SLC6A19, SLC6A3, SLC6A7, SLC6A9, SLC9A2, SLC9A3, SLC9A9, SLC9B2, SLCO2A1, SLIT2, SLIT3, SLMAP, SMAD5, SMARCA4, SMCR8, SMILR, SMOC2, SMS, SMTNL2, SMURF1, SMYD3, SNAP47, SNCAIP, SND1, SNED1, SNRNP35, SNRPN, SNX29, SNX29P2, SNX30, SNX9, SOBP, MTCL1, SORBS1, SORBS2, SORCS2, SORL1, SOS1, SOX10, SOX1-OT, SOX5, SP110, SP2-AS1, SPATA13, SPATA21, SPDYE11, SPEG, SPHKAP (PMID 30157460)
- SPIDR, SPIN1, SPIRE2, SPMAP2L, SPNS1, SPOCK1, SPON1, SPON2, SPPL2A, SPRED3, SPSB1, SPTBN4, SPTBN5, SRC, SRCIN1, SRGAP1, SRGAP3, SRL, SSBP3, SSH1, SSH2, SSPOP, SSTR5, ST3GAL4, ST6GAL1, ST6GALNAC1, ST6GALNAC4, ST8SIA2, STAB1, STAC, STAG2, STAM, STAP1, STARD13, STAT3, STEAP1B, STIL, STK10, STK11, STK24, STK3, STK32B, STK32C, STRN3, STUM, STX10, STX19, STX8, STXBP5-AS1, STYXL2, SULF1, SUMF2, SUSD1, SUZ12P1, SVIL, SVIL2P, SWAP70, SYN2, SYN3, SYNDIG1, SYNE1, SYNE2, SYNM, SYT6, SYTL3, TAB1, TACC1, TACC2, TADA1, TAF15, TANC2, TANGO6, TAOK1, TAOK3, TBC1D14, TBC1D16, TBC1D17, TBC1D2, TBC1D22A, TBC1D25, TBC1D3P1-DHX40P1, TBCD, TBL1X, TBL1XR1, TBX19, TBX21, TCERG1L, TCF4, TCF7, TCF7L1, TCF7L2, TCOF1, TCTN1, TDRD10, TDRD3, TDRD9, TEK, TENM2, TENM3, TENM4, TESC-AS1, TEX11, TEX13B, TEX14, TEX29, TFCP2L1, TFDP1, TFDP2, TG, THBS2, THSD7A, TIMD4, TLN1, TLN2, TMC6, TMCC2, TMCC3, TMED10, TMEM117, TMEM120A, TMEM132B, TMEM132C, TMEM132D, TMEM132D-AS1, TMEM156, TMEM161A, TMEM175, TMEM178B, TMEM184B, TMEM233, TMEM238L, TMEM35A, TMEM44, TMEM45A, TMEM45B, TMEM51-AS1, TMEM63C, TMEM94, TMPRSS6, TMTC1, TMTC2, TNFAIP2, TNFSF15, TNIP1, TNPO1, TNRC18, TNRC6A, TNS3, TOGARAM2, TOLLIP (PMID 30157460)
- TOM1L2, TOMM20, TOMM70, TOP6BL, TOPAZ1, TOX3, TP53BP1, TP63, TPH2, TPM3, TRAF2, TRAF3, TRAF5, TRAPPC12, TRAPPC6A, TRAPPC9, TRHDE, TRIM24, TRIM25, TRIM26, TRIM44, TRIM62, TRIM71, TRIM8, TRIO, TRMT61A, TRNP1, TRPC4AP, TRPV1, TRPV3, TSEN2, TSHR, TSHZ2, TSKS, TSNARE1, TSPAN11, TSPAN16, TSPAN18, TSPAN33, TSPAN8, TSPEAR, TSSC4, TSTD3P, TTC27, TTC28, TTC3, TTC39A, TTC39C, TTL, TTYH1, TTYH2, TULP4, TUT4, TVP23C, TXNDC16, TXNRD2, UBE2Q2P1, UBE2QL1, UBE3B, UBE4B, UBR1, ULK4, UMODL1, UNC5A, UNC5B, UNC5C, UPF2, UPK1B, UROC1, USF3, USH1C, USH2A, USP20, USP28, USP2-AS1, USP47, USP6NL, USP9X, UTS2, UVSSA, VANGL2, VAT1L, VAV2, VGLL4, VIPR1, VIT, VLDLR-AS1, VPS13B, VPS13D, VPS35L, VPS52, VSTM4, VTCN1, VWA2, VWF, WASHC2C, GALNT17, WDFY2, WDR1, WDR17, WDR33, WDR44, WDR47, WDR72, WDR86, WHRN, WIPF1, WLS, WNK2, WNK3, WNT3, WNT7B, WNT9A, WSCD1, WWC3, WWOX, XKR6, XPO1, XXYLT1, YEATS2, YY1, ZBBX, ZBED3-AS1, ZBED4, ZBP1, ZBTB20, ZBTB32, ZBTB44, ZBTB46, ZBTB5, ZBTB7C, ZC2HC1B, ZC3H14, ZC3H3, ZC3H7B, ZCCHC24, ZCCHC8, ZCWPW2, ZDHHC14, ZDHHC19, ZFHX3, ZFP64, ZFPM1, ZFR2, ZFYVE28, ZFYVE9, ZMAT4, ZMAT5, ZMIZ1, ZNF143 (PMID 30157460)
- ZNF234, ZNF236-DT, ZNF28, ZNF280C, ZNF329, ZNF32-AS3, ZNF337-AS1, ZNF365, ZNF398, ZNF407, ZNF423, ZNF43, ZNF451, ZNF487, ZNF493, ZNF503, ZNF516, ZNF519, ZNF529, ZNF532, ZNF536, ZNF558, ZNF578, ZNF609, ZNF618, ZNF664-RFLNA, ZNF678, ZNF680, ZNF695, ZNF7, ZNF75D, ZNF782, ZNF808, ZNF813, ZNRF3, ZSCAN2, ZSCAN5A, ZYG11B, ZZEF1, ZZZ3 (PMID 30157460)

The compound affects the methylation of 5' UTR:
- A1CF, A4GALT, AANAT, AASS, ABAT, ABCA1, ABCA8, ABCB1, ABCB9, ABL1, ABLIM3, ABR, ACACA, ACER1, ACKR2, ACOXL, ACP5, ACSL1, ACSL4, ACSL5, ACTA1, ACTG2, ACTL8, ACTR3C, ACVR1, ACY3, ADAD1, ADAM29, ADAMTS10, ADAMTSL2, ADAMTSL4, ADCY10, ADCY6, ADCYAP1, ADCYAP1R1, ADD3, ADGRB1, ADGRB2, ADGRB3, ADGRG1, ADGRG2, ADH6, AGPAT4, AGTR1, AHDC1, AHNAK, AIFM3, AIM2, AK9, AKAP1, AKAP13, AKAP19, ALAD, ALDH3B2, ALDOB, ALKBH3, ALLC, ALPL, ALS2, AMER1, AMMECR1, AMOT, AMOTL2, AMY2B, AMZ1, ANGPT4, ANGPTL6, ANK2, ANKRD11, ANKRD27, ANKRD34B, ANKRD34C, ANKRD55, ANKRD6, ANKRD9, ANO5, ANXA11, ANXA2, AP1B1, AP1S2, AP2M1, APBA1, APBA2, APBB1IP, APBB2, APC, APOA5, APOBEC3H, APOBEC4, APOL1, APOL3, AQP9, ARAF, ARAP1, ARF3, ARHGAP20, ARHGAP36, ARHGAP8, ARHGDIB, ARHGEF1, ARHGEF10, ARHGEF10L, ARHGEF19, ARHGEF3, ARIH2, ARL11, ARMCX3, ARMCX5, ARMH4, ARPP21, ARSF, ARTN, ASB10, ATCAY, ATF3, ATF7IP, ATF7IP2, ATL1, ATN1, ATP10D, ATP11AUN, ATP2B2, ATP2B4, ATP5F1A, ATP6V0A4, ATP8B2, ATXN1, ATXN7, AXIN2, AZIN1, B3GALT1, B3GALT2, B3GAT1, B3GNT2, B3GNT3, B3GNT6, B3GNT8, B4GALT2, BACH2, BASP1, DDX39B, BBX, BCAN, BCAR3, BCL2L14, BCL6, BCL9, BCLAF1, BCOR, BCORL1 (PMID 27901495)
- BDKRB2, BEAN1, BEST1, BEX1, BEX3, BEX4, BIK, BIRC8, BLCAP, BMAL1, BMP2, BMPR1A, BMPR1B, BOC, BPIFA3, BPIFB2, BRCC3, BRINP1, BRME1, BROX, BTBD3, BTK, C10orf105, C11orf87, C14orf39, C14orf93, C1GALT1C1, C1orf159, C1orf21, C1QTNF1, C5AR1, C6, CAB39L, CALCR, CALN1, CALY, CAMKK2, CAPN14, CAPN15, CARD11, CASP10, CASP8, CASR, CASZ1, CBFA2T3, CBLN2, CCDC102B, CCDC112, CCDC126, CCDC13, CCDC140, CCDC146, CCDC172, CCDC57, CCDC92, CCK, CCL26, CCM2, CCNB3, CCND3, CCNK, CCR5, CCR6, CCRL2, CD276, CD28, CD300LD-AS1, CD59, CD80, CD82, CD8A, CDC42EP4, CDC42EP5, CDC42SE1, CDH11, CDH12, CDH18, CDH6, CDH7, CDH8, CDHR2, CDIP1, CDK15, CDK3, CDKL5, CDON, CDR1, CEACAM21, CEBPG, CELF1, CEND1, CENPT, CEP104, CEP70, CFAP100, CFAP47, CFAP65, CFAP74, CFAP92, CFLAR, CGNL1, CHD7, CHD9, CHGA, CHID1, CHL1, CHMP2A, CHRDL1, CHRDL2, CHRM2, CHRNA3, CHST1, CHST12, CHST6, CHST8, CHTOP, CIBAR2, CITED1, CIZ1, CLCN4, CLCNKA, CLDN14, CLDN2, CLDN6, CLEC4C, CLEC4G, CLHC1, CLIP1, CLK2, CLN8, CLVS1, CMC4, CMKLR1, CNDP2, CNNM1, CNPY1, CNTFR, CNTN1, CNTN2, CNTN4, CNTN5, CNTN6, COA1, COL14A1, COL17A1, COL19A1, COL22A1, COL6A5, COL8A1, COL9A1 (PMID 27901495)
- COQ8A, CORO1C, COX7B2, CPEB4, CPLX2, CPNE4, CPT1A, CPT1B, CPZ, CRACDL, CREB5, CREM, CRISP1, CRISP2, CRISPLD2, CRYM, CSF1R, CSGALNACT1, CSK, CSRNP1, CT62, CTBP2, CTIF, CTNNA2, CTNNA3, CTNNBIP1, CTNND1, CTPS2, CTXN3, CUEDC1, CXCR2, ACKR3, CXXC5, CYFIP1, CYFIP2, CYP19A1, CYP1B1, CYP4F22, DAAM1, DAAM2, DAB1, DAB2, DAGLA, DAP3, DAXX, DCAF8L1, DCAKD, DCC, DCSTAMP, DCX, DDAH1, DDC, DDIAS, DDR1, DDR2, DDX3Y, DEF8, DEFB1, DEPDC5, DEUP1, GSDME, DIRAS2, DIRAS3, DISP3, DLG3, DLGAP2, DLX4, DMD, DMRTA2, DNAAF6, DNAI2, DNAJB8, DNAJC15, DNAJC5, DNAJC5B, DNASE1L3, DNMBP, DPEP1, DPYSL5, DRAXIN, DRC5, DRD1, DRD2, DSE, DST, DTNA, DUOX1, DUSP10, DUSP14, DUSP16, DUSP26, DUSP9, DYNC1I1, DYNLT5, DZIP1L, EDA, EDNRB, EFCAB13, CRACR2A, EFEMP2, EFNB1, EGFL6, EGFL7, EHHADH, EIF4E1B, ELAVL2, ELF1, ELF4, ELF5, ELFN1, ELK1, ELK3, ELMO1, ELOVL5, ELOVL7, EMCN, EMP2, ENDOU, ENOX1, ENOX2, ENPP4, ENTPD4, ENTREP1, EOLA1, EPB41, EPB41L2, EPCIP, EPHB6, EPS8L2, EPS8L3, ERBB2, ERC2, ERG, ERRFI1, ESR1, ESRRB, ESRRG, ETS1, EVA1A, EVI5L, EXO5, EXOC2, EXOC3L2, EXTL3, EYA2, EYA4, FAAP24, FAM110A, FAM131A, FAM135A (PMID 27901495)
- FAM135B, FAM163A, FAM167A, FAM168A, FAM169A, FAM169BP, FAM178B, FAM184A, FAM193B, FAM199X, FAM222A, FAM228B, FAM24B, CALHM4, TENT5C, TENT5D, CYRIA, CYRIB, FAM53A, NXPE1, PIMREG, RIPOR2, FAM81A, LRATD1, FANCC, FARP1, FARP2, FARS2, FBLIM1, FBLN2, FBP1, FBXL16, FBXL21P, FBXO10, FBXW7, FCGRT, FCHO1, FCMR, FER1L6, FEZ1, FGD2, FGF1, FGF12, FGF13, FGFR2, FGFR4, FGR, FHIP1A, FHIT, FHL1, FHL2, FHL3, FIBIN, FILIP1, FKBP5, FLG2, FLNA, FLRT2, FLYWCH1, FMO4, FNDC3B, FOLH1B, FOLR1, FOXN3, FOXP1, FOXP2, FOXS1, FREY1, FRMD6, FRMD7, FRMPD1, FRMPD2, FRMPD4, FSTL4, FTSJ1, FURIN, FUT9, FXYD6, FYB1, FYN, G6PD, GABRA2, GABRA3, GABRR1, GAD2, GAL3ST4, GALNT11, GALNT13, GALNT3, GALNT6, GALNTL5, GARRE1, GAS2, GATA2, GATAD2A, GBA1, GCG, GCNT2, GCNT3, GDAP2, GDNF, GDPD2, GDPD5, GFI1, GGT1, GHR, GIMAP7, GIP, GJA1, GJA3, GJA5, GJB3, GJB6, GLI1, GLI3, GLIS1, GLRA4, GLT8D2, GLTPD2, GNAS, GNB1, GNB1L, GNB4, GNB5, GNG12, GNG2, GNG4, GNG7, GNL3L, GOT1L1, GPBP1L1, GPC3, GPD2, GPER1, GPNMB, GPR143, GPR160, GPR173, GPR19, GPR20, GPR63, GPR85, GPRASP2, GPRASP3, GPRIN3, GPSM2, GPT, GRB7, GREB1, GREM1 (PMID 27901495)
- GREM2, GRIN2A, GRIN2B, GRM1, GRM2, GRM3, GRM8, GRN, GSDMD, GSE1, GSN, GSTA1, GSTO2, GTF2IRD1, GULP1, HADHB, HAPLN2, HAPLN3, HAUS7, HCCS, HCRTR2, HDAC4, HDAC6, HDX, HEATR4, HECW1, HFM1, HGF, HHAT, HHATL, HIVEP2, HIVEP3, HLA-G, HLCS, HMBOX1, HMGB3, HMGB4, HMOX2, HNRNPC, HOPX, HOXA10, HOXA3, HOXB3, HOXC4, HPCAL1, HPCAL4, PLAAT1, HRH1, HRH2, HS3ST1, HS6ST2, HSD17B14, HSH2D, HSPA12B, HSPB3, HTR2C, HUWE1, ICA1L, IDH3B, IGBP1, IGF1, IGFL2, IGSF1, IGSF9, IKBKG, IKZF1, IKZF5, IL12RB2, IL16, IL17REL, IL18BP, IL1R1, IL1RAPL2, IL21, IL36G, IL5RA, IL6, IL6ST, INCA1, INPP4B, IPCEF1, IRAG1, IRF1, IRF2, IRF8, IRS4, ISLR, ISLR2, ITGB2, ITGB7, ITM2A, ITPRIP, IVL, JADE3, JAKMIP1, JAKMIP2, JAML, JCAD, KANK3, KANK4, KBTBD11, KBTBD3, KCNA2, KCNA4, KCNAB2, KCNB2, KCND3, KCNG4, KCNIP4, KCNJ1, KCNJ10, KCNJ12, KCNJ15, KCNJ5, KCNJ5-AS1, KCNJ6, KCNJ9, KCNK4, KCNMB2, KCNN1, KCNS3, KCTD1, KCTD4, KCTD6, KDF1, KIAA0040, KIAA0408, KIAA0513, KIAA0825, KIAA1217, KIAA1755, KIF1A, KIF1B, KIF25, KIF7, KIR2DL4, KISS1, KLC3, KLF8, KLHL13, KLHL14, KLHL15, KLHL23, KLHL24, KLHL29, KLHL3, KLHL32, KLK8, KMT5B, KRABD3 (PMID 27901495)
- KRABD4, KRT10-AS1, KRT15, KRT40, KRT7, KRTAP5-9, KSR1, KSR2, L3MBTL3, L3MBTL4, LAS1L, LBR, LCK, LCOR, LCP1, LDLRAD4, LEMD1, LEPR, LGI1, LHFPL2, LHX8, LIFR, LIMA1, LINC01565, LINC01600, LINC02913, LINC02915, LINGO3, LMO3, LMO7, LNX1, LPA, LPAR5, LPGAT1, LPIN1, PLPPR1, LRRC2, LRRC32, LRRC3B, LRRC43, LRRC4B, LRRC4C, LRRC61, LRRC8D, LRRIQ3, LRRN1, LRRN2, LRRN3, LRRN4, LRRN4CL, LRTOMT, LSP1, LUZP1, LUZP2, LYN, LYNX1, LYPD1, LYPD5, LYPD6B, LYSMD2, LYSMD3, LYSMD4, LYZL4, MACROH2A2, MAD2L2, MADD, MAFK, MAGEA1, MAGEA8, MAGEB1, MAGEB16, MAGEB3, MAGEB4, MAGEB6, MAGED1, MAGED2, MAP2, MAP3K20, MAP3K8, MAPDA, MAPK10, MAPRE3, MAPT, MARCHF10, MATK, MATN4, MBNL2, MBP, MBTPS2, MC1R, MCF2, MCF2L2, MCFD2, MCRIP1, MCTS1, MEF2C, MEGF10, MEGF11, METTL8, MGAT1, MGAT3, MICAL2, MICAL3, MID1, MID1IP1, MIDEAS, MINAR1, MIOX, MIR1-1HG, MIR9-1HG, MLC1, MLPH, MOB3A, MOB3B, MOBP, MORF4L2, MORN4, MOSPD1, MPG, MPP1, MPP4, MPPED1, MPPED2, MRGPRE, MRGPRF, MRGPRX2, MROH9, MRPL28, MS4A12, MS4A15, MTFR1L, MTM1, MX1, MXRA5, MYBPC1, MYCN, MYH1, MYH10, MYH2, MYH6, MYLK, MYO16, MYO18A, MYO3B, MYOM2, MYRIP, MYT1, MYT1L, NAA60, NALCN (PMID 27901495)
- NBPF1, NCALD, NCEH1, NCK2, NCKAP5, NCMAP, NCOA2, NCOA4, NDRG1, NDRG2, NDRG4, NEDD4L, NEK10, NEK7, NEUROD2, NEXMIF, NEXN, NFASC, NFIL3, NFKB1, NFKBID, NGEF, NGF, NHEJ1, NHLH2, NKRF, NLGN1, NLGN4X, NLRP2, NMNAT3, NONO, NOS1, NOSTRIN, NOX4, NPAS2, NPY2R, NPY5R, NR0B1, NRF1, NRIP2, NRK, NRN1, NRSN1, NRXN3, NSDHL, NTNG1, NTNG2, NTRK2, NUDT10, NUDT6, NUP62CL, NUP93, NUPR1, NXT2, OCA2, OCLN, OGDHL, OLAH, OLFML1, OPRL1, OR10H2, OR13A1, OR2H1, OR51E2, OR9Q2, OSBPL3, OSBPL5, OSBPL6, OSR1, OTOS, OTUD7B, OTX2, OXNAD1, P2RY2, P2RY6, P3H2, PABIR2, PABIR3, PABPC5, PACSIN1, PAK1, PAK3, PAK5, PAK6, PALD1, PALLD, PALS2, PAQR6, PARK7, PARVG, PATJ, PAX6, PAX9, PBDC1, PCBP3, PCDH11X, PCDH11Y, PCDH9, PCDHB16, PCGF3, PCOTH, PDE4B, PDE4C, PDE4D, PDE6B, PDGFRA, PDHA1, PDIA2, PDP1, PDYN, PEG10, PER2, PER3, PFKFB2, PGCKA1, PGM3, PHF21A, PHF24, PHF6, PHF8, PHLDB1, PHOSPHO1, PHYHIP, PI15, PIANP, PIGA, PIGW, PIK3CA, PIK3CD, PIK3CG, PIK3R5, PILRA, PIM2, PIP5K1B, PITPNM2, PITX2, PIWIL1, PKIB, PKIG, PKNOX2, PLAGL1, PLAGL2, PLCB4, PLCG2, PLCH1, PLD1, PLD3, PLD5, PLEKHA4, PLEKHA5 (PMID 27901495)
- PLEKHA6, PLEKHB1, PLEKHF1, PLEKHG1, PLEKHG3, PLEKHG5, PLS3, PLSCR1, PLSCR2, PLXNA4, PLXNB2, PLXNB3, PMEPA1, PNMA2, PNOC, PNPLA1, POMGNT2, PORCN, POTEF, POU2AF3, POU2F1, POU6F2, PPFIA2, PPFIA3, PPIE, PPIP5K1, PPP1R10, PPP1R13L, PPP1R16B, PPP1R17, PPP1R8, PPP2R2B, PQBP1, PRDM2, PRDM8, PRDM9, PRG3, PRICKLE1, PRICKLE2, PRKAG2, PRKAR1B, PRKCD, PRKCQ, PRKCZ, PRLHR, PRLR, PRNP, PROC, PROX1, PRPF40B, PRR15, PRR16, PRR5, PRR5L, PRRG1, PRSS23, PRXL2A, PSD, PSEN2, PSMA1, PSMD10, PSORS1C1, PTAFR, PTCH1, PTK2, PTK2B, PTPN14, PTPN21, PTPN3, PTPRA, PTPRD, PTPRE, PTPRS, PTX3, PUM3, PXN, PXT1, PXYLP1, PYY, QTRT2, R3HCC1L, RAB27A, RAB30, RAB39B, RAB7A, RADIL, RAG1, RAI1, RAI2, RALA, RALY, RALYL, RAP1GAP, RAPGEF5, RARB, RASAL3, RASGEF1A, RASGEF1B, RASGEF1C, RASSF2, RASSF8, RAX2, RB1CC1, RBFOX1, RBFOX3, RBM47, RBMXL1, RBMY1J, RDH12, REPS2, RERE, RFFL, RFLNA, RFPL3, RFPL4B, RFX2, RGS14, RHBDF1, RHEX, RIMBP2, RIMKLB, RIMS1, RIMS3, RINL, RLIM, RNF14, RNF144A, RNF170, RNF182, RNF186, RNF19A, RNF222, RNPS1, ROBO1, ROPN1, RPH3A, RPH3AL, RPUSD1, RRAGB, RREB1, RSPO1, RSPRY1, RTP4, RUBCN, RUSC1, S100A2, S100Z, SAA4, SAMD4A, SATB1 (PMID 27901495)
- SBK1, SBNO2, SCG3, SCMH1, SCML1, SCML2, SCML4, SCN5A, SCN9A, SCOC, SCRN1, SCRT2, SCYL3, SDCBP2, SDR42E1, SECTM1, SELPLG, SEMA3F, SEMA4A, SEMA4B, SEMA4C, SEMA5A, SEMA5B, SEMA6A, SEMA6D, SEPTIN6, SEPTIN9, SERPINA11, SERPINA12, SERPINB13, SERPINB2, SERPINF1, SERPINH1, SERTM1, SETBP1, SGF29, SGK3, SGMS1, SH2D1A, SH3BP2, SH3BP4, SH3TC1, SHANK2, SIPA1, SIPA1L3, SKIDA1, SLC16A12, SLC16A3, SLC16A4, SLC16A9, SLC17A4, SLC20A2, SLC23A2, SLC24A1, SLC25A14, SLC25A30, SLC25A53, SLC29A1, SLC29A4, SLC2A5, SLC30A10, SLC34A2, SLC35A2, SLC36A1, SLC38A5, SLC39A14, SLC41A3, SLC44A5, SLC45A4, SLC4A4, SLC51B, SLC5A1, SLC5A11, SLC6A1, SLC6A15, SLC7A14, SLC7A2, SLC7A7, SLC8A1, SLC8A3, SLCO1A2, SLCO4A1, SLCO5A1, SLITRK2, SLITRK3, SLITRK4, SMCO4, SMCP, SMPD3, SNAP25, SNCA, SNCAIP, SNRPN, SNTG1, SORBS1, SORBS2, SORBS3, SOX13, SOX5, SP6, SPAM1, SPATA13, SPATA31H1, SPATC1L, SPATS1, SPATS2L, SPDL1, SPIN2B, SPIN3, SPOP, SPOPL, SPSB1, SPTBN1, SQSTM1, SRPX, SRRM3, ST18, ST20, ST3GAL1, ST3GAL4, ST3GAL6, DENND2B, ST6GAL1, ST6GAL2, ST6GALNAC4, STAG2, STAMBPL1, STARD13, STARD8, STAT3, STAU1, STEAP2, STEAP4, STK26, STK38L, STOX1, STRA6, STRADB, STX11, STXBP6, SULF1, SULT1C2, SUSD2, SUSD6, SV2B, SV2C, SVIL, SYBU, SYN1, SYN3 (PMID 27901495)
- SYNDIG1, SYNDIG1L, SYT12, SYT3, SYT5, SYT6, SYTL2, SYTL4, TAB3, TACC1, TACC2, TAF1C, TAFA1, TAFA2, TAFA4, TAGLN2, TAL1, TANC1, TAOK3, TASL, TBC1D14, TBC1D24, TBL1Y, TBX15, TBX22, TBX5, TCEAL3, TCEAL5, TCF19, TCP11L2, TDP1, TDRD1, TDRD5, TEAD1, TEAD3, TEC, TECPR1, TEKT2, TEKT3, TENM4, TET1, TEX14, TEX2, TGFBR3, TGIF1, THNSL2, THPO, THRA, THRAP3, THRB, THSD1, TIAM1, TIAM2, TIPARP, TJAP1, TLR1, TLR2, TLR5, TLX1NB, TMC1, TMEM105, TMEM108, TMEM139, TMEM150C, TMEM175, TMEM185A, TMEM200A, TMEM25, TMEM263, TMEM266, CLTRN, TMEM45B, TMEM51, TMEM72, TMEM74, TMEM91, TMEM98, TMOD1, TMOD3, TMSB15B, TMSB4XP8, TMTC1, TNFRSF19, TNFSF13, TNFSF14, TNN, TNNI1, TNNT1, TNNT2, TNPO2, TNR, TNRC6C, TNS1, TNS2, TNS3, TNXB, TOX2, TOX3, TP53, TP53I11, TP73, TPM4, TPPP, TPPP3, TPST2, TRAF5, TRAF7, TRAPPC2, TRERF1, TRH, TRIM15, TRIM2, TRIM26, TRIM34, TRIM43B, TRIM66, TRIM68, TRIM7, TRIM72, TRIP12, TRNT1, TRPC4, TRPC5, TRPM1, TRPS1, TRPV1, TRPV4, TSC22D3, TSHR, TSKU, TSNARE1, TSPAN1, TSPAN14, TSPAN18, TSPAN4, TSPAN9, TSTD2, TTBK2, TTC29, TTLL7, TUB, TXLNB, TXLNGY, TXNDC16, U2AF1, UBA1, UBE3A, UBXN10, UBXN11, UCN (PMID 27901495)
- UNC45A, URGCP, USP2, USP51, USP9X, VANGL1, VANGL2, VCX, VEPH1, VPS37C, VWA2, VWA3B, VWA5B1, WDHD1, WDR27, WDR45, WDR72, WDSUB1, WFIKKN1, WIPF1, WSCD1, WSCD2, WWC3, XIAP, XIRP1, XKRX, XRCC3, XRRA1, YES1, YPEL5, ZBED4, ZBTB1, ZBTB17, ZBTB20, ZBTB22, ZBTB26, ZBTB38, ZBTB4, ZBTB7B, ZBTB8B, ZDHHC7, ZFAND2A, ZFHX3, ZFHX4, ZFP2, ZFP42, ZFPM2, ZFY, ZHX2, ZIC3, ZIC4, ZKSCAN8P1, ZMAT1, ZMAT4, ZMIZ1, ZMYM3, ZNF182, ZNF19, ZNF219, ZNF222, ZNF232, ZNF233, ZNF239, ZNF250, ZNF275, ZNF280B, ZNF280C, ZNF300, ZNF311, ZNF32, ZNF331, ZNF354C, ZNF365, ZNF366, ZNF37A, ZNF382, ZNF396, ZNF398, ZNF41, ZNF415, ZNF438, ZNF445, ZNF454, ZNF461, ZNF474, ZNF480, ZNF488, ZNF502, ZNF518B, ZNF532, ZNF536, ZNF560, ZNF572, ZNF578, ZNF582, ZNF583, ZNF605, ZNF606, ZNF610, ZNF615, ZNF648, ZNF668, ZNF683, ZNF687, ZNF704, ZNF706, ZNF709, ZNF71, ZNF710, ZNF711, ZNF75D, ZNF76, ZNF782, ZNF808, ZNF860, ZP3, ZSCAN25, ZSCAN30, ZSCAN31 (PMID 27901495)
- AGBL1, C7, COL16A1, KLHL34, RRBP1, SLC25A48 (PMID 30157460)

The compound results in increased methylation of exon:
- A2M, AARD, ABCA4, ABCB7, ABCC2, ABCC8, ABCD2, ABT1, ACE, ACER1, ACRBP, ACRV1, ACSL4, ACSM1, ACSS1, ACSS3, ACTN2, ACTRT3, ADAM21, ADAMTS14, ADAMTS16, ADAMTS19, ADAMTS2, ADAMTS8, ADAMTS9, ADAMTSL3, ADCY1, ADCY4, ADCY5, ADD3, ADGB, ADGRA1, ADGRA2, ADGRB1, ADGRB3, ADGRG5, ADRB1, AEBP1, AFF2, AGBL4, AGTR1, AIFM1, CRYBG2, AK5, AKAIN1, AKR1B15, ALDH3A1, ALDH3B1, ALK, ALKBH2, ALOX15B, ALOX5AP, ALPK2, ALX4, AMER2, AMN, AMOT, AMTN, ANGPTL2, ANK1, ANKDD1A, ANKK1, ANKLE1, ANKRD30A, ANKRD33B, ANKRD34B, ANKRD34C, ANKS1B, ANKS4B, ANO1, ANO3, AOAH, APEX2, APOBEC2, APOD, APOO, AQP1, AQP12B, ARAF, ARC, ARHGAP30, ARHGAP4, ARHGAP44, ARHGDIG, ARHGEF26, ARHGEF7, ARID3C, ARMCX6, ARSA, ARSD, ARSJ, ART5, ASAH2, ASB12, ASIC2, ASTN1, ATG4A, ATOH1, ATOH7, ATP10A, ATP13A4, ATP1A2, ATP1B2, ATP2B2, ATP6AP1, ATP6V1E2, ATP7A, ATP8A2, ATRNL1, ATRX, AUTS2, AVIL, B3GALT4, B3GALT5, B3GAT1, B3GAT2, B4GALNT2, B4GALT2, BAALC, BAHCC1, BAIAP3, BANK1, BARX1, BCAT1, BDH1, BEGAIN, BEND2, BEND5, BEST2, BET1P1, BFSP2, BHLHE22, BMP3, BMP4, BMP5, BMP6, BMP7, BMP8A, BRCC3, BRD1, BRS3, BRWD3, BST1, BTBD19, C11orf91, C1GALT1C1, C1orf226, C1orf87, C1QL1, C1QTNF9B (PMID 27901495)

Compound: Benzo(a)pyrene (MeSH D001564)
